Pathway figure: Canonical Wnt signaling pathway illustrating therapeutic intervention points targeted by Wnt modulators
Paper: A Review of the Role of Wnt in Cancer Immunomodulation. Whitney N. Goldsberry, et al. Cancers (Basel). 2019 Jun;11(6):771. PMC6628296, Figure 1
Automatic matches of the figure's words to Homo sapiens gene names (unchecked): PORCN, CTNNB1, AXIN1, LRP6, LRP5, DKK1

Caption: Overview of the canonical Wnt signaling pathway illustrating therapeutic intervention points targeted by Wnt modulators. The lower half of the figure represents a zoomed in portion of the cell. Porcupine (PORCN) inhibitors (e.g., LGK974) block secretion of WNTs by inhibiting their palmitoylation. AXIN1 activators (e.g., niclosamide) promote β-catenin degradation. Dickkopf 1 (DKK1) antibodies may increase Wnt/β-catenin signaling by blocking DKK1 binding to LRP5/6; beneficial effects in cancer may be through inhibition of DKK1 binding to CKAP4 or indirect effects on immune cells. Wnt receptor decoys (e.g., OMP54F28) prevent Wnt binding to Fzd receptors. WNT5A mimic (Foxy-5) is a peptide that activates noncanonical Wnt signals. CBP/beta-catenin inhibitors (e.g., PRI-724) disrupt the interaction between CREB-binding protein (CBP) and β-catenin. Created with BioRender.com. Proteins and cell compartments are not drawn to scale.
